MNXR175705: adamantanone monooxygenase

Reaction: 4-oxahomoadamantan-5-one + NAD(+) + H2O = adamantanone + NADH + H(+) + O2
Mass and charge balanced.
Compounds:
- 4-oxahomoadamantan-5-one (MNXM10232; chebi:20462), C10H14O2, charge 0, SMILES O=C1OC2CC3CC(C2)CC1C3
- NAD(+) (MNXM8; chebi:57540), C21H26N7O14P2, charge -1, SMILES NC(=O)C1=CC=C[N+]([C@@H]2O[C@H](COP(=O)([O-])OP(=O)([O-])OC[C@H]3O[C@@H](N4C=NC5=C4N=CN=C5N)[C@H](O)[C@@H]3O)[C@@H](O)[C@H]2O)=C1
- H2O (WATER; mnx:WATER), H2O, charge 0, SMILES [H]O[H]
- adamantanone (MNXM10588; chebi:40611), C10H14O, charge 0, SMILES O=C1C2CC3CC(C2)CC1C3
- NADH (MNXM10; chebi:57945), C21H27N7O14P2, charge -2, SMILES NC(=O)C1=CN([C@@H]2O[C@H](COP(=O)([O-])OP(=O)([O-])OC[C@H]3O[C@@H](N4C=NC5=C4N=CN=C5N)[C@H](O)[C@@H]3O)[C@@H](O)[C@H]2O)C=CC1
- H(+) (MNXM1; mnx:PROTON), H, charge 1, SMILES [H+]
- O2 (MNXM735438; chebi:15379), O2, charge 0, SMILES O=O
EC numbers: 1.14.13.-

The same reaction in each source database:
- ModelSEED rxn20722 (adamantanone monooxygenase; R423-RXN.c): NADH + O2 + H+ + 2-adamantanone = H2O + NAD + 4-oxahomoadamantan-5-one
